# TUL1 E3 ubiquitin ligase complex
Organism: Saccharomyces cerevisiae S288C
Complex Portal accession: CPX-1190
Also called: Dsc E3 ubiquitin ligase complex

E3 ubiquitin ligase complex required in cells lacking the multivesicular body pathway and under conditions of ubiquitin depletion. Functions in protein homeostasis under non-stress conditions and support a role in protein quality control.

Properties: N-glycosylated Tul1 binds to the assembled Dsc2-Ubx3-Dsc3 subcomplex.

Gene Ontology: Golgi membrane (GO:0000139); Dsc E3 ubiquitin ligase complex (GO:0044695); ubiquitin protein ligase activity (GO:0061630); protein ubiquitination (GO:0016567); ubiquitin-dependent protein catabolic process (GO:0006511)

Components:
1. TUL1 (Transmembrane E3 ubiquitin-protein ligase 1, UniProt P36096)
2. DSC2 (DSC E3 ubiquitin ligase complex subunit 2, UniProt Q08232)
3. DSC3 (DSC E3 ubiquitin ligase complex subunit 3, UniProt Q12015)
4. UBX3 (UBX domain-containing protein 3, UniProt Q12229)

EC: 2.3.2.27
Evidence: physical interaction evidence used in manual assertion (ECO:0000353); intact:EBI-16031849